Curated chemical-gene interactions, Comparative Toxicogenomics Database
Organism: Caenorhabditis elegans

The compound results in increased expression of mRNA:
- dat-1, dop-1, dop-3, eat-4, glr-1, glr-2, glr-6, glr-7, mgl-1, mod-1, nmr-1 (PMID 34718030)

Interactions in context:
- the compound promotes the reaction [SNCA protein binds to SNCA protein] (PMID 34718030)

Effects on cell and tissue processes:
- the compound affects larval locomotory behavior, in Head (PMID 34718030)
- the compound affects multicellular organismal movement, in Head (PMID 34718030)
- the compound affects nematode larval development, in Body Regions (PMID 34718030)
- the compound results in decreased neuron death, in Dopaminergic Neurons (PMID 34718030)
- the compound results in decreased neuron death, in GABAergic Neurons (PMID 34718030)
- the compound results in decreased pharyngeal pumping, in Pharynx (PMID 34718030)
- the compound affects reactive oxygen species metabolic process, in Body Regions (PMID 34718030)
- [the compound affects reactive oxygen species metabolic process] which results in increased abundance of Reactive Oxygen Species, in Body Regions (PMID 34718030)

Compound: lanthanide nitrate (MeSH C016534)
